Regulon: TyrR regulon
Species: Vibrio fischeri ES114
Database: RegPrecise 3
Biological process: Aromatic amino acid metabolism
Effector: Tyrosine; Phenylalanine
Regulator family: TyrR
Regulator locus tag: VF_A0751
Regulog: TyrR - Vibrionales
Regulator type: Transcription factor
Regulation mode: activator (repressor)
Size: 5 genes in 4 operons
Method: comparative genomics reconstruction; positions are relative to the first gene's start codon

Regulated operons:
Operon aroF-tyrA
  Sites: CTGTAAACTTAAATTTACGA at -139 (score 5.1); ATGGAAATAAAAGTTTACAG at -29 (score 5.8)
  aroF (VF_0553): 2-keto-3-deoxy-D-arabino-heptulosonate-7-phosphate synthase (EC 2.5.1.54)
  tyrA (VF_0554): Chorismate mutase I (EC 5.4.99.5) / Cyclohexadienyl dehydrogenase (EC 1.3.1.12)(EC 1.3.1.43)
Operon COG0733
  Site: ATGTACAAAAATATGTACAC at -78 (score 5.2)
  COG0733 (VF_1605): Predicted 4-Hydroxyphenylpyruvate transporter, SNF family
Operon tyrR
  Site: GTGTAAACATATTTTGACAC at -41 (score 5.6)
  tyrR (VF_A0751): Transcriptional regulator of aromatic amino acid biosynthesis
Operon tyrP
  Site: GTGTAAACATATAATTACAG at -132 (score 6.1)
  tyrP (VF_1197): tyrosine-specific transport protein
